# PurR - Staphylococcaceae

Organism: Staphylococcaceae
Source: RegPrecise 3
Regulator type: Transcription factor
Regulation mode: repressor
Genomes: Staphylococcus aureus subsp. aureus N315 (14 genes); Staphylococcus epidermidis ATCC 12228 (13 genes); Staphylococcus haemolyticus JCSC1435 (14 genes); Staphylococcus saprophyticus subsp. saprophyticus ATCC 15305 (14 genes); Staphylococcus carnosus subsp. carnosus TM300 (13 genes); Macrococcus caseolyticus JCSC5402 (14 genes); Staphylococcus capitis SK14 (13 genes)
Most common sites: AAAAGACGTAAATT-(18)-AAAGTTCGATTTTT, AAAAATCGAACTTT-(18)-AATTTACGTCTTTT, TAAAAACGAACTTT-(18)-AATGTTCTGTTTTT, AATGATTTTTCTTT-(17)-AATGTTCGATTTTT, TAGAAACGAACTTT-(18)-AATGTACAGTTTTT, TAAAAACGAACTTT-(18)-AATGTACAGTTTTG

Regulated gene orthologs, most conserved first:
- purE (phosphoribosylaminoimidazole carboxylase catalytic subunit): 7 of 7 genomes (SA0916, SE0762, SH1893, SSP1726, Sca_0686, MCCL_0687, STACA0001_2300)
- purK (phosphoribosylaminoimidazole carboxylase (EC:4.1.1.21)): 7 of 7 genomes (SA0917, SE0763, SH1892, SSP1725, Sca_0687, MCCL_0688, STACA0001_2299)
- purC (phosphoribosylaminoimidazole-succinocarboxamide synthase (EC:6.3.2.6)): 7 of 7 genomes (SA0918, SE0764, SH1891, SSP1724, Sca_0688, MCCL_0689, STACA0001_2298)
- purS (phosphoribosylformylglycinamidine synthase, PurS protein): 7 of 7 genomes (SA0919, SE0765, SH1890, SSP1723, Sca_0689, MCCL_0690, STACA0001_2297)
- purQ (phosphoribosylformylglycinamidine synthase I (EC:6.3.5.3)): 7 of 7 genomes (SA0920, SE0766, SH1889, SSP1722, Sca_0690, MCCL_0691, STACA0001_2296)
- purL (phosphoribosylformylglycinamidine synthase II (EC:6.3.5.3)): 7 of 7 genomes (SA0921, SE0767, SH1888, SSP1721, Sca_0691, MCCL_0692, STACA0001_2295)
- purF (amidophosphoribosyltransferase (EC:2.4.2.14)): 7 of 7 genomes (SA0922, SE0768, SH1887, SSP1720, Sca_0692, MCCL_0693, STACA0001_2294)
- purM (phosphoribosylformylglycinamidine cyclo-ligase (EC:6.3.3.1)): 7 of 7 genomes (SA0923, SE0769, SH1886, SSP1719, Sca_0693, MCCL_0694, STACA0001_2293)
- purN (phosphoribosylglycinamide formyltransferase (EC:2.1.2.2)): 7 of 7 genomes (SA0924, SE0770, SH1885, SSP1718, Sca_0694, MCCL_0695, STACA0001_2292)
- purH (phosphoribosylaminoimidazolecarboxamide formyltransferase (EC:2.1.2.3), IMP cyclohydrolase (EC:3.5.4.10)): 7 of 7 genomes (SA0925, SE0771, SH1884, SSP1717, Sca_0695, MCCL_0696, STACA0001_2291)
- purD (phosphoribosylamine--glycine ligase (EC:6.3.4.13)): 7 of 7 genomes (SA0926, SE0772, SH1883, SSP1716, Sca_0696, MCCL_0697, STACA0001_2290)
- folD (methylenetetrahydrofolate dehydrogenase (EC:1.5.1.5), methenyltetrahydrofolate cyclohydrolase (EC:3.5.4.9)): 7 of 7 genomes (SA0915, SE0761, SH1894, SSP1727, Sca_0685, MCCL_0686, STACA0001_2301)
- purA (adenylosuccinate synthase (EC:6.3.4.4)): 5 of 7 genomes (SA0016, SH0016, SSP0017, Sca_2459, MCCL_0019)
- purB (adenylosuccinate lyase (EC:4.3.2.2)): 3 of 7 genomes (SA1724, SH1043, STACA0001_1961)

Biological process: Purine metabolism
Effector: 5-phosphoribosyl 1-pyrophosphate
Regulator family: PurR
